Pathway figure: Beta-ionone biosynthesis pathway in the engineered Yarrowia lipolytica
Paper: A modular pathway engineering strategy for the high-level production of β-ionone in Yarrowia lipolytica. Yanping Lu, et al. Microb Cell Fact. 2020;19:49. PMC7045511, F1

Caption: β-ionone biosynthesis pathway in the engineered Yarrowia lipolytica. a The biosynthesis pathway was organized into three modules: Module 1, the cytosolic acetyl-CoA supply module; Module 2, the MVA module; Module 3, the β-ionone synthesis module. Exogenous and endogenous genes are indicated in blue and red, respectively. b The detailed view of all the seven units. The genes expressed encode the following enzymes: PK phosphoketolase, PTA phosphotransacetylase, ERG10 acetoacetyl-CoA thiolase, ERG13 hydroxymethylglutaryl-CoA synthase, tHMGR truncated hydroxymethylglutaryl-CoA reductase, ERG8 phosphomevalonate kinase, ERG12 mevalonate kinase, ERG19 mevalonate diphosphate decarboxylase, IDI isopentenyl diphosphate isomerase, ERG20 geranyl/farnesyl diphosphate synthase, GGS1 GGPP synthase, carB phytoene dehydrogenase, carRP phytoene synthase/lycopene cyclase, CCD1 carotenoid cleavage dioxygenase
